periciazine
Homo sapiens, Comparative Toxicogenomics Database, MeSH C084584

Periciazine results in decreased activity of protein:
- KCNH2 (PMID 28551711)

Interactions in context:
- periciazine binds to and results in decreased activity of AR protein (PMID 17606915)
